Fgfr4 (MGI:MGI:95525)
Organism: Mus musculus
Type: Gene Ontology causal activity model

Annotated activities:
- Fgfr4 has fibroblast growth factor receptor activity [sequence orthology: GO_REF:0000008]
- Fgfr4 acts causally upstream of or within positive regulation of parathyroid hormone secretion [genetic interaction: PMID 24259513]
- Fgfr4 acts causally upstream of or within alveolar secondary septum development (results in development of alveolar septum) [genetic interaction: PMID 9716527]
- Fgfr4 acts causally upstream of or within positive regulation of cell population proliferation [sequence orthology: GO_REF:0000008]
- Fgfr4 acts causally upstream of or within regulation of phosphate transport [genetic interaction: PMID 24259513]
- Fgfr4 acts causally upstream of or within regulation of phosphorus metabolic process [genetic interaction: PMID 24259513]
- Fgfr4 acts causally upstream of or within negative regulation of fibroblast growth factor production [genetic interaction: PMID 24259513]
- Fgfr4 acts causally upstream of or within vitamin D3 metabolic process [genetic interaction: PMID 24259513]
- Fgfr4 acts causally upstream of or within fibroblast growth factor receptor signaling pathway [sequence orthology: GO_REF:0000008]
- Fgfr4 acts causally upstream of or within lung development (results in development of lung) [mutant phenotype: PMID 15576401]
- Fgfr4 acts causally upstream of or within organ induction [mutant phenotype: PMID 15576401]
- Fgfr4 acts causally upstream of or within negative regulation of gene expression [genetic interaction: PMID 24259513]
- Fgfr4 has protein binding; input Kl [physical interaction: PMID 16436388]